RHEA:70839: L-histidine(out) + L-arginine(in) + Na(+)(out) = L-histidine(in) + L-arginine(out) + Na(+)(in)

Left side:
- L-histidine [L-histidine zwitterion] (outside): CHEBI:57595; formula C6H9N3O2, charge 0; SMILES [NH3+][C@@H](Cc1c[nH]cn1)C(=O)[O-]
- L-arginine [L-argininium(1+)] (inside): CHEBI:32682; formula C6H15N4O2, charge 1; SMILES NC(=[NH2+])NCCC[C@H]([NH3+])C(=O)[O-]
- Na(+) [sodium(1+)] (outside): CHEBI:29101; formula Na, charge 1; SMILES [Na+]
Right side:
- L-histidine [L-histidine zwitterion] (inside): CHEBI:57595; formula C6H9N3O2, charge 0; SMILES [NH3+][C@@H](Cc1c[nH]cn1)C(=O)[O-]
- L-arginine [L-argininium(1+)] (outside): CHEBI:32682; formula C6H15N4O2, charge 1; SMILES NC(=[NH2+])NCCC[C@H]([NH3+])C(=O)[O-]
- Na(+) [sodium(1+)] (inside): CHEBI:29101; formula Na, charge 1; SMILES [Na+]
Reaction SMILES (left to right): [NH3+][C@@H](CC1=CNC=N1)C(=O)[O-].NC(=[NH2+])NCCC[C@H]([NH3+])C(=O)[O-].[Na+]>>[NH3+][C@@H](CC1=CNC=N1)C(=O)[O-].NC(=[NH2+])NCCC[C@H]([NH3+])C(=O)[O-].[Na+]
Status: approved, transport across a membrane, chemically balanced.

Enzymes curated in Swiss-Prot (6 proteins, 6 organisms):
- Homo sapiens (Human): SLC7A6, Y+L amino acid transporter 2 (Q92536; experimental; PMID:10903140)
- Danio rerio (Zebrafish) (Brachydanio rerio): slc7a6, Y+L amino acid transporter 2 (Q59I64; by similarity)
- Mus musculus (Mouse): Slc7a6, Y+L amino acid transporter 2 (Q8BGK6; by similarity)
- Rattus norvegicus (Rat): Slc7a6, Y+L amino acid transporter 2 (D3ZMM8; by similarity)
- Xenopus laevis (African clawed frog): slc7a6, Y+L amino acid transporter 2 (A1L3M3; by similarity)
- Xenopus tropicalis (Western clawed frog) (Silurana tropicalis): slc7a6, Y+L amino acid transporter 2 (Q28I80; by similarity)

Literature: PMID:10903140
